Enzyme: galactarate dehydratase
EC 4.2.1.42
Class: Lyases > Carbon-oxygen lyases > Hydro-lyases
Systematic name: galactarate hydro-lyase (5-dehydro-4-deoxy-D-glucarate-forming)
Also called: D-galactarate hydro-lyase; D-galactarate hydro-lyase (5-dehydro-4-deoxy-D-glucarate-forming); talrD (gene name)/galrD (gene name); galactarate dehydratase (L-threo-forming)

Reaction:
galactarate = (2R,3S)-2,3-dihydroxy-5-oxohexanedioate + H2O

Reactions in KEGG:
D-Galactarate <=> 5-Dehydro-4-deoxy-D-glucarate + H2O (R05608)

Substrates:
galactarate

Products:
(2R,3S)-2,3-dihydroxy-5-oxohexanedioate; H2O

Pathways:
Ascorbate and aldarate metabolism (map00053)
Metabolic pathways (map01100)

Comment:
The enzyme from the bacterium Escherichia coli is specific for galactarate [2], while the enzyme from Salmonella typhimurium also has activity with L-talarate (cf. EC 4.2.1.156, L-talarate dehydratase) [3]. cf. EC 4.2.1.158, galactarate dehydratase (D-threo-forming).

Orthologs:
L-talarate/galactarate dehydratase (talrD-galrD, K20023)
galactarate dehydratase (garD, K01708): E. coli garD

History:
EC 4.2.1.42 created 1972, modified 2015

References:
Blumenthal HJ and Jepson T. Galactarate dehydrase. Methods Enzymol 9:665-669 (1966)
Hubbard BK et al. Evolution of enzymatic activities in the enolase superfamily: characterization of the (D)-glucarate/galactarate catabolic pathway in Escherichia coli. Biochemistry 37:14369-75 (1998) PMID:9772162
Yew WS et al. Evolution of enzymatic activities in the enolase superfamily: L-talarate/galactarate dehydratase from Salmonella typhimurium LT2. Biochemistry 46:9564-77 (2007) PMID:17649980
Rakus JF et al. Computation-facilitated assignment of the function in the enolase superfamily: a regiochemically distinct galactarate dehydratase from Oceanobacillus iheyensis . Biochemistry 48:11546-58 (2009) PMID:19883118
